Copg: innate immunity interactions
Curated in InnateDB. Organism: Mus musculus.

Eed interacts with Copg (physical association). coimmunoprecipitation, stem cell, embryo, PMID 24457600; affinity chromatography technology, PMID 24457600